Relations of Homo sapiens ARHGAP29 in Comparative Toxicogenomics Database, through Pathway Commons
This database curates links between chemicals and genes. Its gene-to-gene pairs are inferred by rule, often only because both genes are linked to the same chemical, so the cited papers may not show a direct effect.

ARHGAP29 has its expression controlled by EGF [PMID 24758408]; INS [PMID 28628672]; NOG [PMID 27188386].
ARHGAP29 has its state changed by AQP7 [PMID 11972053, 32406909]; AQP9 [PMID 11972053, 19341753, 32406909]; AS3MT [PMID 28537708, 32406909]; CTSL [PMID 23968587, 32406909]; GSTO1 [PMID 16930657, 32406909]; PNP [PMID 12928150, 19248796, 32406909]; SLCO1B1 [PMID 16479312, 32406909].
ARHGAP29 is affected by (-)-epigallocatechin 3-gallate [PMID 22079256]; 17beta-estradiol [PMID 24758408]; 2,3,7,8-tetrachlorodibenzodioxine [PMID 21570461, 22574217]; 2-palmitoylglycerol [PMID 37199045]; 3-isobutyl-1-methyl-7H-xanthine [PMID 28628672]; 4,4'-sulfonyldiphenol [PMID 28628672]; 5-aza-2'-deoxycytidine [PMID 17488656]; CGP 52608 [PMID 28238834]; Lactic Acid [PMID 30851411]; N-nitrosodiethylamine [PMID 21527772]; aristolochic acid A [PMID 33212167]; arsenite(3-) [PMID 32406909]; benzo[a]pyrene [PMID 27901495]; benzo[a]pyrene diol epoxide I [PMID 19150397]; bilirubin IXalpha [PMID 20196124]; bis(2-ethylhexyl) phthalate [PMID 31163220]; bisphenol A [PMID 25181051, 28628672, 29275510, 30816183, 31601247, 34947998]; bisphenol F [PMID 28628672]; butanal [PMID 26079696]; cadmium dichloride [PMID 26472689]; caffeine [PMID 35688186]; cobalt dichloride [PMID 19320972]; cocaine [PMID 12629581]; copper(II) sulfate [PMID 19549813]; cyclosporin A [PMID 25562108, 27989131].
ARHGAP29 is affected by dexamethasone [PMID 28628672]; dorsomorphin [PMID 27188386]; doxorubicin [PMID 29803840]; entinostat [PMID 26272509, 27188386]; fluvastatin [PMID 16996129]; folic acid [PMID 17320366]; fonofos [PMID 22847954]; fulvestrant [PMID 31601247]; glycidyl methacrylate [PMID 36641056]; hydrogen peroxide [PMID 20044591]; indometacin [PMID 28628672]; ivermectin [PMID 32959892]; lead(0) [PMID 28903495]; leflunomide [PMID 28988120]; lithium chloride [PMID 15711924]; methylmercury chloride [PMID 23179753]; nickel atom [PMID 25583101]; parathion [PMID 22847954]; perfluorooctane-1-sulfonic acid [PMID 27153767]; pinosylvin [PMID 23333577]; potassium chromate [PMID 22079256]; quercetin [PMID 21632981, 35688186]; raloxifene hydrochloride [PMID 14699072]; rofecoxib [PMID 17070997]; silicon dioxide [PMID 25895662].
ARHGAP29 is affected by simvastatin [PMID 17428261]; sodium arsenite [PMID 34032870]; sunitinib [PMID 31533062]; tamoxifen [PMID 14699072]; terbufos [PMID 22847954]; torcetrapib [PMID 23228038]; trichostatin A [PMID 24935251]; triclosan [PMID 30510588]; valproic acid [PMID 24383497, 24896083, 24935251, 26272509, 27188386, 28001369 and 1 more]; zoledronic acid [PMID 16996129].
ARHGAP29 is in a complex with G3BP1; RORA.